Organism: Vesicomyosocius okutanii subsp. Calyptogena okutanii (strain HA)

Member: S-adenosylmethionine:tRNA ribosyltransferase-isomerase, gene queA (COSY_0147), UniProt A5CXQ6, EC 2.4.99.17
  7-aminomethyl-7-carbaguanosine(34) in tRNA + S-adenosyl-L-methionine = epoxyqueuosine(34) in tRNA + adenine + L-methionine + 2 H(+) [RHEA:32155]
  Location: Cytoplasm
  Evidence for the pathway: by sequence model
Member: NADPH-dependent 7-cyano-7-deazaguanine reductase, gene queF (COSY_0442), UniProt A5CWU3, EC 1.7.1.13
  7-aminomethyl-7-carbaguanine + 2 NADP(+) = 7-cyano-7-carbaguanine + 2 NADPH + 3 H(+) [RHEA:13409]
  Location: Cytoplasm
  Evidence for the pathway: by sequence model
Member: Queuine tRNA-ribosyltransferase, gene tgt (COSY_0724), UniProt A5CW46, EC 2.4.2.29
  7-aminomethyl-7-carbaguanine + guanosine(34) in tRNA = 7-aminomethyl-7-carbaguanosine(34) in tRNA + guanine [RHEA:24104]
  Cofactors: Zn(2+)
  Evidence for the pathway: by sequence model

Pathway: tRNA-queuosine biosynthesis (trna modification) in Vesicomyosocius okutanii subsp. Calyptogena okutanii (strain HA).
